MFAP5 (Homo sapiens): relations recorded in Comparative Toxicogenomics Database
This database curates links between chemicals and genes. Its gene-to-gene pairs are inferred by rule, often only because both genes are linked to the same chemical, so the cited papers may not show a direct effect.

MFAP5 has its expression controlled by ESR1 [PMID 14699072]; NOG [PMID 27188386]; TGFB1 [PMID 30165855].
MFAP5 is affected by 17beta-estradiol [PMID 17404688, 30165855]; 2,3,7,8-tetrachlorodibenzodioxine [PMID 21998131, 33387578]; 2-palmitoylglycerol [PMID 37199045]; 4,4'-sulfonyldiphenol [PMID 25912373, 30951980, 31601247]; Delta(9)-tetrahydrocannabinol [PMID 29691375]; Lactic Acid [PMID 30851411]; Mercury [PMID 16823088]; aflatoxin B1 [PMID 27153756]; all-trans-retinoic acid [PMID 21934132]; benzo[a]pyrene [PMID 22228805, 27901495, 35870112]; bisphenol A [PMID 30951980, 31715268, 32145629]; calcitriol [PMID 26485663]; chloropicrin [PMID 26352163, 28476498]; cisplatin [PMID 20705681]; crocidolite asbestos [PMID 25351596]; cyclosporin A [PMID 27989131]; dimethyl sulfoxide [PMID 24834073]; diuron [PMID 21551480, 25152437, 35967413]; dorsomorphin [PMID 27188386]; doxorubicin [PMID 29803840]; entinostat [PMID 27188386]; fulvestrant [PMID 31601247]; mercury dibromide [PMID 27188386]; paclitaxel [PMID 20705681]; phenylmercury acetate [PMID 26272509, 27188386].
MFAP5 is affected by progesterone [PMID 17404688]; raloxifene hydrochloride [PMID 14699072]; silicon dioxide [PMID 25351596]; sodium arsenite [PMID 18812580, 25879800, 29301061, 37682722]; sunitinib [PMID 31533062]; tebuconazole [PMID 30458266]; temozolomide [PMID 31758290]; triadimefon [PMID 26705709]; triclosan [PMID 30510588].